dimethylamine,NADPH:oxygen oxidoreductase (formaldehyde-forming)
KEGG reaction R11805

Equation:
Dimethylamine + NADPH + H+ + Oxygen <=> Methylamine + Formaldehyde + NADP+ + H2O

Compounds:
- H2O (C00001, H2O)
- NADPH (C00005, C21H30N7O17P3)
- NADP+ (C00006, C21H29N7O17P3)
- Oxygen (C00007, O2)
- Formaldehyde (C00067, CH2O)
- H+ (C00080, H)
- Methylamine (C00218, CH5N)
- Dimethylamine (C00543, C2H7N)

Substrate-product pairs:
- Methylamine / Dimethylamine (RC00556)

Enzymes:
- dimethylamine monooxygenase (EC 1.14.13.238)

Cross-references:
- RHEA: 54831
